Signaling by HLA
Organism: Homo sapiens
Source: CellPhoneDB v5

Ligand -> receptor pairs (+ joins subunits):
HLA-A -> KIR3DL1 (ligand-receptor)
HLA-B -> KIR3DL2 (ligand-receptor)
HLA-C -> KIR2DL1 (ligand-receptor; PMID 28484462)
HLA-C -> KIR2DL3 (ligand-receptor; PMID 28484462)
HLA-E -> KLRD1+KLRC1 (ligand-receptor; PMID 28484462)
HLA-E -> KLRD1+KLRC2 (ligand-receptor; PMID 28484462)
HLA-E -> KLRD1+KLRC3 (ligand-receptor; PMID 28484462)
HLA-E -> KLRC1 (ligand-receptor; PMID 24223577)
HLA-E -> KLRC2 (ligand-receptor; PMID 26697006)
HLA-E -> KLRK1 (ligand-receptor; PMID 24223577)
HLA-G -> LILRB2 (ligand-receptor)
HLA-G -> LILRB1 (ligand-receptor; PMID 24987108)
HLA-F -> KIR3DL1 (ligand-receptor; PMID 27455421)
HLA-F -> KIR3DL2 (ligand-receptor; PMID 27455421)
HLA-F -> KIR3DS1 (ligand-receptor; PMID 27455421)
HLA-F -> LILRB2 (ligand-receptor; PMID 11169396)
HLA-F -> LILRB1 (ligand-receptor; PMID 11169396)

Ligand-side genes: HLA-A (HLA class I histocompatibility antigen, A alpha chain); HLA-B (HLA class I histocompatibility antigen, B alpha chain); HLA-C (HLA class I histocompatibility antigen, C alpha chain); HLA-E (HLA class I histocompatibility antigen, alpha chain E); HLA-F (HLA class I histocompatibility antigen, alpha chain F); HLA-G (HLA class I histocompatibility antigen, alpha chain G)
Receptor genes: KIR2DL1 (Killer cell immunoglobulin-like receptor 2DL1); KIR2DL3 (Killer cell immunoglobulin-like receptor 2DL3); KIR3DL1 (Killer cell immunoglobulin-like receptor 3DL1); KIR3DL2 (Killer cell immunoglobulin-like receptor 3DL2); KIR3DS1 (Killer cell immunoglobulin-like receptor 3DS1); KLRC1 (NKG2-A/NKG2-B type II integral membrane protein); KLRC2 (NKG2-C type II integral membrane protein); KLRC3 (NKG2-E type II integral membrane protein); KLRD1 (Natural killer cells antigen CD94); KLRK1 (NKG2-D type II integral membrane protein); LILRB1 (Leukocyte immunoglobulin-like receptor subfamily B member 1); LILRB2 (Leukocyte immunoglobulin-like receptor subfamily B member 2)